Caption: An overview of Notch signaling. The steps requiring ubiquitination are highlighted. In the absence of activation, Notch is internalized and degraded in the lysosomes. DSL ligands activity depends on trafficking and ubiquitination. Upon ligand binding, Notch extracellular domain is transendocytosed into the ligand-expressing cell, and the remaining receptor undergoes proteolytic cleavages as well as ubiquitination and deubiquitination to become a transcription factor.
Paper: Ubiquitinations in the Notch Signaling Pathway. Julien Moretti, et al. Int J Mol Sci. 2013 Mar;14(3):6359-6381. PMC3634445, F2
Pathway figure: An overview of Notch signaling
